Frem2 (MGI:MGI:2444465)
GO-CAM causal activity model. Organism: Mus musculus.

Annotated activities:
- Frem2 acts causally upstream of or within inner ear development [PMID 21795542]
- Frem2 acts causally upstream of or within morphogenesis of an epithelium [PMID 15838507]
- Frem2 acts causally upstream of or within kidney development [PMID 27002738]
- Frem2 acts causally upstream of or within embryonic digit morphogenesis [PMID 26234751]
- Frem2 acts causally upstream of or within eye development [PMID 26234751]
- Frem2 acts causally upstream of or within heart development [PMID 25807483]
Other statements:
- Frem2 (located in basement membrane) [PMID 16880404]